# desK to desR operon

Organism: Bacillus subtilis 168
Source: SubtiWiki

Genes in order:
1. desK (BSU_19190): two-component sensor kinase
2. desR (BSU_19200): two-component response regulator
